RECON1 (BOUNDS) (SBML model, repository matthiaskoenig/sbmlutils) (part 3 of 4)

E.coli core DFBA model
Model version: 1
BOUNDS submodel
Submodel for dynamically calculating the flux bounds. The dynamically changing flux bounds are the input to the FBA model.
Description
This is a metabolism model of Homo sapiens in SBML format.
The content of this model has been carefully created in a manual research effort. This file has been exported from the software COBRApy and further processed with the JSBML-based ModelPolisher application.
Copyright © 2016 The Regents of the University of California.
Redistribution and use of any part of this model from BiGG Models knowledge-base, with or without modification, are permitted provided that the following conditions are met:
Redistributions of this SBML file must retain the above copyright notice, this list of conditions and the following disclaimer.
Redistributions in a different form must reproduce the above copyright notice, this list of conditions and the following disclaimer in the documentation and/or other materials provided with the distribution.
For specific licensing terms about this particular model and regulations of commercial use, see this model in BiGG Models knowledge-base.
References When using content from BiGG Models knowledge-base in your research works, please cite
King ZA, Lu JS, Dräger A, Miller PC, Federowicz S, Lerman JA, Ebrahim A, Palsson BO, and Lewis NE. (2015). BiGG Models: A platform for integrating, standardizing, and sharing genome-scale models. Nucl Acids Res. doi:10.1093/nar/gkv1049

- lb_EX_tdchola_e = max(fbalb_EX_tdchola_e, (-blood) * tdchola_e / dt)
- lb_EX_tethex3_e = max(fbalb_EX_tethex3_e, (-blood) * tethex3_e / dt)
- lb_EX_tetpent3_e = max(fbalb_EX_tetpent3_e, (-blood) * tetpent3_e / dt)
- lb_EX_tetpent6_e = max(fbalb_EX_tetpent6_e, (-blood) * tetpent6_e / dt)
- lb_EX_tettet6_e = max(fbalb_EX_tettet6_e, (-blood) * tettet6_e / dt)
- lb_EX_thf_e = max(fbalb_EX_thf_e, (-blood) * thf_e / dt)
- lb_EX_thm_e = max(fbalb_EX_thm_e, (-blood) * thm_e / dt)
- lb_EX_thmmp_e = max(fbalb_EX_thmmp_e, (-blood) * thmmp_e / dt)
- lb_EX_thmtp_e = max(fbalb_EX_thmtp_e, (-blood) * thmtp_e / dt)
- lb_EX_thr__L_e = max(fbalb_EX_thr__L_e, (-blood) * thr__L_e / dt)
- lb_EX_thym_e = max(fbalb_EX_thym_e, (-blood) * thym_e / dt)
- lb_EX_thymd_e = max(fbalb_EX_thymd_e, (-blood) * thymd_e / dt)
- lb_EX_thyox__L_e = max(fbalb_EX_thyox__L_e, (-blood) * thyox__L_e / dt)
- lb_EX_tmndnc_e = max(fbalb_EX_tmndnc_e, (-blood) * tmndnc_e / dt)
- lb_EX_tolbutamide_e = max(fbalb_EX_tolbutamide_e, (-blood) * tolbutamide_e / dt)
- lb_EX_tre_e = max(fbalb_EX_tre_e, (-blood) * tre_e / dt)
- lb_EX_triodthy_e = max(fbalb_EX_triodthy_e, (-blood) * triodthy_e / dt)
- lb_EX_triodthysuf_e = max(fbalb_EX_triodthysuf_e, (-blood) * triodthysuf_e / dt)
- lb_EX_trp__L_e = max(fbalb_EX_trp__L_e, (-blood) * trp__L_e / dt)
- lb_EX_tststeroneglc_e = max(fbalb_EX_tststeroneglc_e, (-blood) * tststeroneglc_e / dt)
- lb_EX_tststerones_e = max(fbalb_EX_tststerones_e, (-blood) * tststerones_e / dt)
- lb_EX_tsul_e = max(fbalb_EX_tsul_e, (-blood) * tsul_e / dt)
- lb_EX_ttdca_e = max(fbalb_EX_ttdca_e, (-blood) * ttdca_e / dt)
- lb_EX_txa2_e = max(fbalb_EX_txa2_e, (-blood) * txa2_e / dt)
- lb_EX_tymsf_e = max(fbalb_EX_tymsf_e, (-blood) * tymsf_e / dt)
- lb_EX_tyr__L_e = max(fbalb_EX_tyr__L_e, (-blood) * tyr__L_e / dt)
- lb_EX_udp_e = max(fbalb_EX_udp_e, (-blood) * udp_e / dt)
- lb_EX_ump_e = max(fbalb_EX_ump_e, (-blood) * ump_e / dt)
- lb_EX_ura_e = max(fbalb_EX_ura_e, (-blood) * ura_e / dt)
- lb_EX_urate_e = max(fbalb_EX_urate_e, (-blood) * urate_e / dt)
- lb_EX_urea_e = max(fbalb_EX_urea_e, (-blood) * urea_e / dt)
- lb_EX_uri_e = max(fbalb_EX_uri_e, (-blood) * uri_e / dt)
- lb_EX_utp_e = max(fbalb_EX_utp_e, (-blood) * utp_e / dt)
- lb_EX_vacc_e = max(fbalb_EX_vacc_e, (-blood) * vacc_e / dt)
- lb_EX_val__L_e = max(fbalb_EX_val__L_e, (-blood) * val__L_e / dt)
- lb_EX_vitd2_e = max(fbalb_EX_vitd2_e, (-blood) * vitd2_e / dt)
- lb_EX_vitd3_e = max(fbalb_EX_vitd3_e, (-blood) * vitd3_e / dt)
- lb_EX_whddca_e = max(fbalb_EX_whddca_e, (-blood) * whddca_e / dt)
- lb_EX_whhdca_e = max(fbalb_EX_whhdca_e, (-blood) * whhdca_e / dt)
- lb_EX_whtststerone_e = max(fbalb_EX_whtststerone_e, (-blood) * whtststerone_e / dt)
- lb_EX_whttdca_e = max(fbalb_EX_whttdca_e, (-blood) * whttdca_e / dt)
- lb_EX_xolest2_hs_e = max(fbalb_EX_xolest2_hs_e, (-blood) * xolest2_hs_e / dt)
- lb_EX_xolest_hs_e = max(fbalb_EX_xolest_hs_e, (-blood) * xolest_hs_e / dt)
- lb_EX_xoltri24_e = max(fbalb_EX_xoltri24_e, (-blood) * xoltri24_e / dt)
- lb_EX_xoltri25_e = max(fbalb_EX_xoltri25_e, (-blood) * xoltri25_e / dt)
- lb_EX_xoltri27_e = max(fbalb_EX_xoltri27_e, (-blood) * xoltri27_e / dt)
- lb_EX_xyl__D_e = max(fbalb_EX_xyl__D_e, (-blood) * xyl__D_e / dt)
- lb_EX_xylt_e = max(fbalb_EX_xylt_e, (-blood) * xylt_e / dt)
- lb_EX_gtocophe_e = max(fbalb_EX_gtocophe_e, (-blood) * gtocophe_e / dt)

Functions
- max(x, y) = {x if x > y; otherwise y}
- min(x, y) = {x if x < y; otherwise y}

Parameters
dt = 0.1 3600*second; ub_EX_M_10fthf5glu_e = 999999 10^-3 mole 3600*second^-1; ub_EX_M_10fthf6glu_e = 999999 10^-3 mole 3600*second^-1; ub_EX_M_10fthf7glu_e = 999999 10^-3 mole 3600*second^-1; ub_EX_M_10fthf_e = 999999 10^-3 mole 3600*second^-1; ub_EX_M_11_cis_retfa_e = 999999 10^-3 mole 3600*second^-1; ub_EX_M_13_cis_retnglc_e = 999999 10^-3 mole 3600*second^-1; ub_EX_M_1glyc_hs_e = 999999 10^-3 mole 3600*second^-1; ub_EX_M_1mncam_e = 999999 10^-3 mole 3600*second^-1; ub_EX_M_2425dhvitd2_e = 999999 10^-3 mole 3600*second^-1; ub_EX_M_2425dhvitd3_e = 999999 10^-3 mole 3600*second^-1; ub_EX_M_24nph_e = 999999 10^-3 mole 3600*second^-1
ub_EX_M_25hvitd2_e = 999999 10^-3 mole 3600*second^-1; ub_EX_M_25hvitd3_e = 999999 10^-3 mole 3600*second^-1; ub_EX_M_2hb_e = 999999 10^-3 mole 3600*second^-1; ub_EX_M_2mcit_e = 999999 10^-3 mole 3600*second^-1; ub_EX_M_34dhoxpeg_e = 999999 10^-3 mole 3600*second^-1; ub_EX_M_34dhphe_e = 999999 10^-3 mole 3600*second^-1; ub_EX_M_35cgmp_e = 999999 10^-3 mole 3600*second^-1; ub_EX_M_3aib__D_e = 999999 10^-3 mole 3600*second^-1; ub_EX_M_3aib_e = 999999 10^-3 mole 3600*second^-1; ub_EX_M_3mlda_e = 999999 10^-3 mole 3600*second^-1; ub_EX_M_4abut_e = 999999 10^-3 mole 3600*second^-1; ub_EX_M_4hdebrisoquine_e = 999999 10^-3 mole 3600*second^-1
ub_EX_M_4hphac_e = 999999 10^-3 mole 3600*second^-1; ub_EX_M_4mtolbutamide_e = 999999 10^-3 mole 3600*second^-1; ub_EX_M_4nph_e = 999999 10^-3 mole 3600*second^-1; ub_EX_M_4nphsf_e = 999999 10^-3 mole 3600*second^-1; ub_EX_M_4pyrdx_e = 999999 10^-3 mole 3600*second^-1; ub_EX_M_5adtststerone_e = 999999 10^-3 mole 3600*second^-1; ub_EX_M_5adtststeroneglc_e = 999999 10^-3 mole 3600*second^-1; ub_EX_M_5adtststerones_e = 999999 10^-3 mole 3600*second^-1; ub_EX_M_5dhf_e = 999999 10^-3 mole 3600*second^-1; ub_EX_M_5fthf_e = 999999 10^-3 mole 3600*second^-1; ub_EX_M_5homeprazole_e = 999999 10^-3 mole 3600*second^-1; ub_EX_M_5htrp_e = 999999 10^-3 mole 3600*second^-1
ub_EX_M_5mthf_e = 999999 10^-3 mole 3600*second^-1; ub_EX_M_5thf_e = 999999 10^-3 mole 3600*second^-1; ub_EX_M_6dhf_e = 999999 10^-3 mole 3600*second^-1; ub_EX_M_6htststerone_e = 999999 10^-3 mole 3600*second^-1; ub_EX_M_6thf_e = 999999 10^-3 mole 3600*second^-1; ub_EX_M_7dhf_e = 999999 10^-3 mole 3600*second^-1; ub_EX_M_7thf_e = 999999 10^-3 mole 3600*second^-1; ub_EX_M_9_cis_retfa_e = 999999 10^-3 mole 3600*second^-1; ub_EX_clpnd_e = 999999 10^-3 mole 3600*second^-1; ub_EX_cysi__L_e = 999999 10^-3 mole 3600*second^-1; ub_EX_Rtotal2_e = 999999 10^-3 mole 3600*second^-1; ub_EX_Rtotal3_e = 999999 10^-3 mole 3600*second^-1
ub_EX_Rtotal_e = 999999 10^-3 mole 3600*second^-1; ub_EX_Tyr_ggn_e = 999999 10^-3 mole 3600*second^-1; ub_EX_abt_e = 999999 10^-3 mole 3600*second^-1; ub_EX_ac_e = 999999 10^-3 mole 3600*second^-1; ub_EX_acac_e = 999999 10^-3 mole 3600*second^-1; ub_EX_acald_e = 999999 10^-3 mole 3600*second^-1; ub_EX_acetone_e = 999999 10^-3 mole 3600*second^-1; ub_EX_acgalfucgalacgalfuc12gal14acglcgalgluside_hs_e = 999999 10^-3 mole 3600*second^-1; ub_EX_acgalfucgalacgalfucgalacglcgal14acglcgalgluside_hs_e = 999999 10^-3 mole 3600*second^-1; ub_EX_acgam_e = 999999 10^-3 mole 3600*second^-1; ub_EX_ach_e = 999999 10^-3 mole 3600*second^-1; ub_EX_acn13acngalgbside_hs_e = 999999 10^-3 mole 3600*second^-1
ub_EX_acn23acngalgbside_hs_e = 999999 10^-3 mole 3600*second^-1; ub_EX_acnacngal14acglcgalgluside_hs_e = 999999 10^-3 mole 3600*second^-1; ub_EX_acnacngalgbside_hs_e = 999999 10^-3 mole 3600*second^-1; ub_EX_acngalacglcgal14acglcgalgluside_hs_e = 999999 10^-3 mole 3600*second^-1; ub_EX_ade_e = 999999 10^-3 mole 3600*second^-1; ub_EX_adn_e = 999999 10^-3 mole 3600*second^-1; ub_EX_adp_e = 999999 10^-3 mole 3600*second^-1; ub_EX_adprbp_e = 999999 10^-3 mole 3600*second^-1; ub_EX_adprib_e = 999999 10^-3 mole 3600*second^-1; ub_EX_adrn_e = 999999 10^-3 mole 3600*second^-1; ub_EX_adrnl_e = 999999 10^-3 mole 3600*second^-1; ub_EX_aflatoxin_e = 999999 10^-3 mole 3600*second^-1
ub_EX_ahandrostanglc_e = 999999 10^-3 mole 3600*second^-1; ub_EX_ak2lgchol_hs_e = 999999 10^-3 mole 3600*second^-1; ub_EX_akg_e = 999999 10^-3 mole 3600*second^-1; ub_EX_ala_B_e = 999999 10^-3 mole 3600*second^-1; ub_EX_ala__D_e = 999999 10^-3 mole 3600*second^-1; ub_EX_ala__L_e = 999999 10^-3 mole 3600*second^-1; ub_EX_aldstrn_e = 999999 10^-3 mole 3600*second^-1; ub_EX_amp_e = 999999 10^-3 mole 3600*second^-1; ub_EX_andrstrn_e = 999999 10^-3 mole 3600*second^-1; ub_EX_andrstrnglc_e = 999999 10^-3 mole 3600*second^-1; ub_EX_antipyrene_e = 999999 10^-3 mole 3600*second^-1; ub_EX_apnnox_e = 999999 10^-3 mole 3600*second^-1
ub_EX_appnn_e = 999999 10^-3 mole 3600*second^-1; ub_EX_aprgstrn_e = 999999 10^-3 mole 3600*second^-1; ub_EX_aqcobal_e = 999999 10^-3 mole 3600*second^-1; ub_EX_arab__L_e = 999999 10^-3 mole 3600*second^-1; ub_EX_arach_e = 999999 10^-3 mole 3600*second^-1; ub_EX_arachd_e = 999999 10^-3 mole 3600*second^-1; ub_EX_arg__L_e = 999999 10^-3 mole 3600*second^-1; ub_EX_ascb__L_e = 999999 10^-3 mole 3600*second^-1; ub_EX_asn__L_e = 999999 10^-3 mole 3600*second^-1; ub_EX_asp__D_e = 999999 10^-3 mole 3600*second^-1; ub_EX_asp__L_e = 999999 10^-3 mole 3600*second^-1; ub_EX_atp_e = 999999 10^-3 mole 3600*second^-1
ub_EX_avite1_e = 999999 10^-3 mole 3600*second^-1; ub_EX_avite2_e = 999999 10^-3 mole 3600*second^-1; ub_EX_bhb_e = 999999 10^-3 mole 3600*second^-1; ub_EX_bildglcur_e = 999999 10^-3 mole 3600*second^-1; ub_EX_bilglcur_e = 999999 10^-3 mole 3600*second^-1; ub_EX_bilirub_e = 999999 10^-3 mole 3600*second^-1; ub_EX_biocyt_e = 999999 10^-3 mole 3600*second^-1; ub_EX_btn_e = 999999 10^-3 mole 3600*second^-1; ub_EX_but_e = 999999 10^-3 mole 3600*second^-1; ub_EX_bvite_e = 999999 10^-3 mole 3600*second^-1; ub_EX_bz_e = 999999 10^-3 mole 3600*second^-1; ub_EX_ca2_e = 999999 10^-3 mole 3600*second^-1
ub_EX_camp_e = 999999 10^-3 mole 3600*second^-1; ub_EX_caro_e = 999999 10^-3 mole 3600*second^-1; ub_EX_carveol_e = 999999 10^-3 mole 3600*second^-1; ub_EX_cca_d3_e = 999999 10^-3 mole 3600*second^-1; ub_EX_cgly_e = 999999 10^-3 mole 3600*second^-1; ub_EX_chol_e = 999999 10^-3 mole 3600*second^-1; ub_EX_cholate_e = 999999 10^-3 mole 3600*second^-1; ub_EX_chsterol_e = 999999 10^-3 mole 3600*second^-1; ub_EX_chtn_e = 999999 10^-3 mole 3600*second^-1; ub_EX_cit_e = 999999 10^-3 mole 3600*second^-1; ub_EX_cl_e = 999999 10^-3 mole 3600*second^-1; ub_EX_cmp_e = 999999 10^-3 mole 3600*second^-1
ub_EX_co2_e = 999999 10^-3 mole 3600*second^-1; ub_EX_co_e = 999999 10^-3 mole 3600*second^-1; ub_EX_coumarin_e = 999999 10^-3 mole 3600*second^-1; ub_EX_creat_e = 999999 10^-3 mole 3600*second^-1; ub_EX_crmp_hs_e = 999999 10^-3 mole 3600*second^-1; ub_EX_crn_e = 999999 10^-3 mole 3600*second^-1; ub_EX_crvnc_e = 999999 10^-3 mole 3600*second^-1; ub_EX_csn_e = 999999 10^-3 mole 3600*second^-1; ub_EX_cspg_a_e = 999999 10^-3 mole 3600*second^-1; ub_EX_cspg_b_e = 999999 10^-3 mole 3600*second^-1; ub_EX_cspg_c_e = 999999 10^-3 mole 3600*second^-1; ub_EX_cspg_d_e = 999999 10^-3 mole 3600*second^-1
ub_EX_cspg_e_e = 999999 10^-3 mole 3600*second^-1; ub_EX_cyan_e = 999999 10^-3 mole 3600*second^-1; ub_EX_cys__L_e = 999999 10^-3 mole 3600*second^-1; ub_EX_cytd_e = 999999 10^-3 mole 3600*second^-1; ub_EX_dad_2_e = 999999 10^-3 mole 3600*second^-1; ub_EX_dad_5_e = 999999 10^-3 mole 3600*second^-1; ub_EX_dag_hs_e = 999999 10^-3 mole 3600*second^-1; ub_EX_dcsptn1_e = 999999 10^-3 mole 3600*second^-1; ub_EX_dcyt_e = 999999 10^-3 mole 3600*second^-1; ub_EX_debrisoquine_e = 999999 10^-3 mole 3600*second^-1; ub_EX_dgchol_e = 999999 10^-3 mole 3600*second^-1; ub_EX_dgsn_e = 999999 10^-3 mole 3600*second^-1
ub_EX_dhdascb_e = 999999 10^-3 mole 3600*second^-1; ub_EX_dheas_e = 999999 10^-3 mole 3600*second^-1; ub_EX_dhf_e = 999999 10^-3 mole 3600*second^-1; ub_EX_digalsgalside_hs_e = 999999 10^-3 mole 3600*second^-1; ub_EX_din_e = 999999 10^-3 mole 3600*second^-1; ub_EX_dlnlcg_e = 999999 10^-3 mole 3600*second^-1; ub_EX_dmantipyrine_e = 999999 10^-3 mole 3600*second^-1; ub_EX_dmhptcrn_e = 999999 10^-3 mole 3600*second^-1; ub_EX_dopa_e = 999999 10^-3 mole 3600*second^-1; ub_EX_dopasf_e = 999999 10^-3 mole 3600*second^-1; ub_EX_drib_e = 999999 10^-3 mole 3600*second^-1; ub_EX_duri_e = 999999 10^-3 mole 3600*second^-1
ub_EX_eaflatoxin_e = 999999 10^-3 mole 3600*second^-1; ub_EX_ebastine_e = 999999 10^-3 mole 3600*second^-1; ub_EX_ebastineoh_e = 999999 10^-3 mole 3600*second^-1; ub_EX_eicostet_e = 999999 10^-3 mole 3600*second^-1; ub_EX_elaid_e = 999999 10^-3 mole 3600*second^-1; ub_EX_estradiolglc_e = 999999 10^-3 mole 3600*second^-1; ub_EX_estriolglc_e = 999999 10^-3 mole 3600*second^-1; ub_EX_estroneglc_e = 999999 10^-3 mole 3600*second^-1; ub_EX_estrones_e = 999999 10^-3 mole 3600*second^-1; ub_EX_etoh_e = 999999 10^-3 mole 3600*second^-1; ub_EX_fe2_e = 999999 10^-3 mole 3600*second^-1; ub_EX_fe3_e = 999999 10^-3 mole 3600*second^-1
ub_EX_fol_e = 999999 10^-3 mole 3600*second^-1; ub_EX_for_e = 999999 10^-3 mole 3600*second^-1; ub_EX_fru_e = 999999 10^-3 mole 3600*second^-1; ub_EX_fuc13galacglcgal14acglcgalgluside_hs_e = 999999 10^-3 mole 3600*second^-1; ub_EX_fuc14galacglcgalgluside_hs_e = 999999 10^-3 mole 3600*second^-1; ub_EX_fuc__L_e = 999999 10^-3 mole 3600*second^-1; ub_EX_fucacgalfucgalacglcgalgluside_hs_e = 999999 10^-3 mole 3600*second^-1; ub_EX_fucacngal14acglcgalgluside_hs_e = 999999 10^-3 mole 3600*second^-1; ub_EX_fucacngalacglcgalgluside_hs_e = 999999 10^-3 mole 3600*second^-1; ub_EX_fucfuc12gal14acglcgalgluside_hs_e = 999999 10^-3 mole 3600*second^-1; ub_EX_fucfuc132galacglcgal14acglcgalgluside_hs_e = 999999 10^-3 mole 3600*second^-1; ub_EX_fucfucfucgalacglc13galacglcgal14acglcgalgluside_hs_e = 999999 10^-3 mole 3600*second^-1
ub_EX_fucfucfucgalacglcgal14acglcgalgluside_hs_e = 999999 10^-3 mole 3600*second^-1; ub_EX_fucfucgalacglcgalgluside_hs_e = 999999 10^-3 mole 3600*second^-1; ub_EX_fucgal14acglcgalgluside_hs_e = 999999 10^-3 mole 3600*second^-1; ub_EX_fucgalfucgalacglcgalgluside_hs_e = 999999 10^-3 mole 3600*second^-1; ub_EX_fucgalgbside_hs_e = 999999 10^-3 mole 3600*second^-1; ub_EX_gal_e = 999999 10^-3 mole 3600*second^-1; ub_EX_galacglcgalgbside_hs_e = 999999 10^-3 mole 3600*second^-1; ub_EX_galfuc12gal14acglcgalgluside_hs_e = 999999 10^-3 mole 3600*second^-1; ub_EX_galfucgalacglcgal14acglcgalgluside_hs_e = 999999 10^-3 mole 3600*second^-1; ub_EX_galgalfucfucgalacglcgalacglcgal14acglcgalgluside_hs_e = 999999 10^-3 mole 3600*second^-1; ub_EX_galgalgalthcrm_hs_e = 999999 10^-3 mole 3600*second^-1; ub_EX_gam_e = 999999 10^-3 mole 3600*second^-1
ub_EX_gbside_hs_e = 999999 10^-3 mole 3600*second^-1; ub_EX_gchola_e = 999999 10^-3 mole 3600*second^-1; ub_EX_gd1b2_hs_e = 999999 10^-3 mole 3600*second^-1; ub_EX_gd1c_hs_e = 999999 10^-3 mole 3600*second^-1; ub_EX_gdchola_e = 999999 10^-3 mole 3600*second^-1; ub_EX_gdp_e = 999999 10^-3 mole 3600*second^-1; ub_EX_glc__D_e = 999999 10^-3 mole 3600*second^-1; ub_EX_gln__L_e = 999999 10^-3 mole 3600*second^-1; ub_EX_glu__L_e = 999999 10^-3 mole 3600*second^-1; ub_EX_gluala_e = 999999 10^-3 mole 3600*second^-1; ub_EX_gly_e = 999999 10^-3 mole 3600*second^-1; ub_EX_glyb_e = 999999 10^-3 mole 3600*second^-1
ub_EX_glyc_e = 999999 10^-3 mole 3600*second^-1; ub_EX_glyc__S_e = 999999 10^-3 mole 3600*second^-1; ub_EX_glygn2_e = 999999 10^-3 mole 3600*second^-1; ub_EX_glygn4_e = 999999 10^-3 mole 3600*second^-1; ub_EX_glygn5_e = 999999 10^-3 mole 3600*second^-1; ub_EX_gmp_e = 999999 10^-3 mole 3600*second^-1; ub_EX_gp1c_hs_e = 999999 10^-3 mole 3600*second^-1; ub_EX_gp1calpha_hs_e = 999999 10^-3 mole 3600*second^-1; ub_EX_gq1b_hs_e = 999999 10^-3 mole 3600*second^-1; ub_EX_gq1balpha_hs_e = 999999 10^-3 mole 3600*second^-1; ub_EX_gsn_e = 999999 10^-3 mole 3600*second^-1; ub_EX_gt1a_hs_e = 999999 10^-3 mole 3600*second^-1
ub_EX_gthox_e = 999999 10^-3 mole 3600*second^-1; ub_EX_gthrd_e = 999999 10^-3 mole 3600*second^-1; ub_EX_gtp_e = 999999 10^-3 mole 3600*second^-1; ub_EX_gua_e = 999999 10^-3 mole 3600*second^-1; ub_EX_h2o2_e = 999999 10^-3 mole 3600*second^-1; ub_EX_h2o_e = 999999 10^-3 mole 3600*second^-1; ub_EX_h_e = 999999 10^-3 mole 3600*second^-1; ub_EX_ha_e = 999999 10^-3 mole 3600*second^-1; ub_EX_ha_pre1_e = 999999 10^-3 mole 3600*second^-1; ub_EX_hco3_e = 999999 10^-3 mole 3600*second^-1; ub_EX_hcoumarin_e = 999999 10^-3 mole 3600*second^-1; ub_EX_hdca_e = 999999 10^-3 mole 3600*second^-1
ub_EX_hdcea_e = 999999 10^-3 mole 3600*second^-1; ub_EX_hestratriol_e = 999999 10^-3 mole 3600*second^-1; ub_EX_hexc_e = 999999 10^-3 mole 3600*second^-1; ub_EX_his__L_e = 999999 10^-3 mole 3600*second^-1; ub_EX_hista_e = 999999 10^-3 mole 3600*second^-1; ub_EX_hom__L_e = 999999 10^-3 mole 3600*second^-1; ub_EX_hpdca_e = 999999 10^-3 mole 3600*second^-1; ub_EX_hspg_e = 999999 10^-3 mole 3600*second^-1; ub_EX_htaxol_e = 999999 10^-3 mole 3600*second^-1; ub_EX_hxan_e = 999999 10^-3 mole 3600*second^-1; ub_EX_i_e = 999999 10^-3 mole 3600*second^-1; ub_EX_idp_e = 999999 10^-3 mole 3600*second^-1
ub_EX_ile__L_e = 999999 10^-3 mole 3600*second^-1; ub_EX_imp_e = 999999 10^-3 mole 3600*second^-1; ub_EX_inost_e = 999999 10^-3 mole 3600*second^-1; ub_EX_ins_e = 999999 10^-3 mole 3600*second^-1; ub_EX_k_e = 999999 10^-3 mole 3600*second^-1; ub_EX_ksi_e = 999999 10^-3 mole 3600*second^-1; ub_EX_ksi_deg1_e = 999999 10^-3 mole 3600*second^-1; ub_EX_ksii_core2_e = 999999 10^-3 mole 3600*second^-1; ub_EX_ksii_core4_e = 999999 10^-3 mole 3600*second^-1; ub_EX_lac__D_e = 999999 10^-3 mole 3600*second^-1; ub_EX_lac__L_e = 999999 10^-3 mole 3600*second^-1; ub_EX_lcts_e = 999999 10^-3 mole 3600*second^-1
ub_EX_leu__L_e = 999999 10^-3 mole 3600*second^-1; ub_EX_leuktrC4_e = 999999 10^-3 mole 3600*second^-1; ub_EX_lgnc_e = 999999 10^-3 mole 3600*second^-1; ub_EX_limnen_e = 999999 10^-3 mole 3600*second^-1; ub_EX_lipoate_e = 999999 10^-3 mole 3600*second^-1; ub_EX_lneldc_e = 999999 10^-3 mole 3600*second^-1; ub_EX_lnlc_e = 999999 10^-3 mole 3600*second^-1; ub_EX_lnlnca_e = 999999 10^-3 mole 3600*second^-1; ub_EX_lnlncg_e = 999999 10^-3 mole 3600*second^-1; ub_EX_lpchol_hs_e = 999999 10^-3 mole 3600*second^-1; ub_EX_lys__L_e = 999999 10^-3 mole 3600*second^-1; ub_EX_mag_hs_e = 999999 10^-3 mole 3600*second^-1
ub_EX_malt_e = 999999 10^-3 mole 3600*second^-1; ub_EX_malttr_e = 999999 10^-3 mole 3600*second^-1; ub_EX_man_e = 999999 10^-3 mole 3600*second^-1; ub_EX_meoh_e = 999999 10^-3 mole 3600*second^-1; ub_EX_mepi_e = 999999 10^-3 mole 3600*second^-1; ub_EX_mercplaccys_e = 999999 10^-3 mole 3600*second^-1; ub_EX_met__L_e = 999999 10^-3 mole 3600*second^-1; ub_EX_mthgxl_e = 999999 10^-3 mole 3600*second^-1; ub_EX_n2m2nmasn_e = 999999 10^-3 mole 3600*second^-1; ub_EX_na1_e = 999999 10^-3 mole 3600*second^-1; ub_EX_nac_e = 999999 10^-3 mole 3600*second^-1; ub_EX_nad_e = 999999 10^-3 mole 3600*second^-1
ub_EX_nadp_e = 999999 10^-3 mole 3600*second^-1; ub_EX_ncam_e = 999999 10^-3 mole 3600*second^-1; ub_EX_nh4_e = 999999 10^-3 mole 3600*second^-1; ub_EX_nifedipine_e = 999999 10^-3 mole 3600*second^-1; ub_EX_no_e = 999999 10^-3 mole 3600*second^-1; ub_EX_npthl_e = 999999 10^-3 mole 3600*second^-1; ub_EX_nrpphr_e = 999999 10^-3 mole 3600*second^-1; ub_EX_nrpphrsf_e = 999999 10^-3 mole 3600*second^-1; ub_EX_nrvnc_e = 999999 10^-3 mole 3600*second^-1; ub_EX_o2_e = 999999 10^-3 mole 3600*second^-1; ub_EX_o2s_e = 999999 10^-3 mole 3600*second^-1; ub_EX_oagd3_hs_e = 999999 10^-3 mole 3600*second^-1
ub_EX_oagt3_hs_e = 999999 10^-3 mole 3600*second^-1; ub_EX_ocdca_e = 999999 10^-3 mole 3600*second^-1; ub_EX_ocdcea_e = 999999 10^-3 mole 3600*second^-1; ub_EX_octa_e = 999999 10^-3 mole 3600*second^-1; ub_EX_oh1_e = 999999 10^-3 mole 3600*second^-1; ub_EX_omeprazole_e = 999999 10^-3 mole 3600*second^-1; ub_EX_onpthl_e = 999999 10^-3 mole 3600*second^-1; ub_EX_orn_e = 999999 10^-3 mole 3600*second^-1; ub_EX_oxa_e = 999999 10^-3 mole 3600*second^-1; ub_EX_paf_hs_e = 999999 10^-3 mole 3600*second^-1; ub_EX_pchol_hs_e = 999999 10^-3 mole 3600*second^-1; ub_EX_pe_hs_e = 999999 10^-3 mole 3600*second^-1
ub_EX_peplys_e = 999999 10^-3 mole 3600*second^-1; ub_EX_perillyl_e = 999999 10^-3 mole 3600*second^-1; ub_EX_pglyc_hs_e = 999999 10^-3 mole 3600*second^-1; ub_EX_phe__L_e = 999999 10^-3 mole 3600*second^-1; ub_EX_pheacgln_e = 999999 10^-3 mole 3600*second^-1; ub_EX_pheme_e = 999999 10^-3 mole 3600*second^-1; ub_EX_phllqne_e = 999999 10^-3 mole 3600*second^-1; ub_EX_phyt_e = 999999 10^-3 mole 3600*second^-1; ub_EX_pi_e = 999999 10^-3 mole 3600*second^-1; ub_EX_pnto__R_e = 999999 10^-3 mole 3600*second^-1; ub_EX_ppa_e = 999999 10^-3 mole 3600*second^-1; ub_EX_pro__D_e = 999999 10^-3 mole 3600*second^-1
ub_EX_pro__L_e = 999999 10^-3 mole 3600*second^-1; ub_EX_prostgd2_e = 999999 10^-3 mole 3600*second^-1; ub_EX_prostge1_e = 999999 10^-3 mole 3600*second^-1; ub_EX_prostge2_e = 999999 10^-3 mole 3600*second^-1; ub_EX_prostgf2_e = 999999 10^-3 mole 3600*second^-1; ub_EX_ps_hs_e = 999999 10^-3 mole 3600*second^-1; ub_EX_ptdca_e = 999999 10^-3 mole 3600*second^-1; ub_EX_pydam_e = 999999 10^-3 mole 3600*second^-1; ub_EX_pydx_e = 999999 10^-3 mole 3600*second^-1; ub_EX_pydxn_e = 999999 10^-3 mole 3600*second^-1; ub_EX_pyr_e = 999999 10^-3 mole 3600*second^-1; ub_EX_rbt_e = 999999 10^-3 mole 3600*second^-1
ub_EX_retfa_e = 999999 10^-3 mole 3600*second^-1; ub_EX_retinol_9_cis_e = 999999 10^-3 mole 3600*second^-1; ub_EX_retinol_e = 999999 10^-3 mole 3600*second^-1; ub_EX_retinol_cis_11_e = 999999 10^-3 mole 3600*second^-1; ub_EX_retn_e = 999999 10^-3 mole 3600*second^-1; ub_EX_retnglc_e = 999999 10^-3 mole 3600*second^-1; ub_EX_retpalm_e = 999999 10^-3 mole 3600*second^-1; ub_EX_rib__D_e = 999999 10^-3 mole 3600*second^-1; ub_EX_ribflv_e = 999999 10^-3 mole 3600*second^-1; ub_EX_s2l2fn2m2masn_e = 999999 10^-3 mole 3600*second^-1; ub_EX_s2l2n2m2masn_e = 999999 10^-3 mole 3600*second^-1; ub_EX_sarcs_e = 999999 10^-3 mole 3600*second^-1
ub_EX_sel_e = 999999 10^-3 mole 3600*second^-1; ub_EX_ser__D_e = 999999 10^-3 mole 3600*second^-1; ub_EX_ser__L_e = 999999 10^-3 mole 3600*second^-1; ub_EX_sl__L_e = 999999 10^-3 mole 3600*second^-1; ub_EX_so4_e = 999999 10^-3 mole 3600*second^-1; ub_EX_spc_hs_e = 999999 10^-3 mole 3600*second^-1; ub_EX_sph1p_e = 999999 10^-3 mole 3600*second^-1; ub_EX_sphs1p_e = 999999 10^-3 mole 3600*second^-1; ub_EX_srtn_e = 999999 10^-3 mole 3600*second^-1; ub_EX_strch1_e = 999999 10^-3 mole 3600*second^-1; ub_EX_strch2_e = 999999 10^-3 mole 3600*second^-1; ub_EX_strdnc_e = 999999 10^-3 mole 3600*second^-1
ub_EX_succ_e = 999999 10^-3 mole 3600*second^-1; ub_EX_sucr_e = 999999 10^-3 mole 3600*second^-1; ub_EX_tag_hs_e = 999999 10^-3 mole 3600*second^-1; ub_EX_tag__D_e = 999999 10^-3 mole 3600*second^-1; ub_EX_taur_e = 999999 10^-3 mole 3600*second^-1; ub_EX_taxol_e = 999999 10^-3 mole 3600*second^-1; ub_EX_tchola_e = 999999 10^-3 mole 3600*second^-1; ub_EX_tcynt_e = 999999 10^-3 mole 3600*second^-1; ub_EX_tdchola_e = 999999 10^-3 mole 3600*second^-1; ub_EX_tethex3_e = 999999 10^-3 mole 3600*second^-1; ub_EX_tetpent3_e = 999999 10^-3 mole 3600*second^-1; ub_EX_tetpent6_e = 999999 10^-3 mole 3600*second^-1
ub_EX_tettet6_e = 999999 10^-3 mole 3600*second^-1; ub_EX_thf_e = 999999 10^-3 mole 3600*second^-1; ub_EX_thm_e = 999999 10^-3 mole 3600*second^-1; ub_EX_thmmp_e = 999999 10^-3 mole 3600*second^-1; ub_EX_thmtp_e = 999999 10^-3 mole 3600*second^-1; ub_EX_thr__L_e = 999999 10^-3 mole 3600*second^-1; ub_EX_thym_e = 999999 10^-3 mole 3600*second^-1; ub_EX_thymd_e = 999999 10^-3 mole 3600*second^-1; ub_EX_thyox__L_e = 999999 10^-3 mole 3600*second^-1; ub_EX_tmndnc_e = 999999 10^-3 mole 3600*second^-1; ub_EX_tolbutamide_e = 999999 10^-3 mole 3600*second^-1; ub_EX_tre_e = 999999 10^-3 mole 3600*second^-1
ub_EX_triodthy_e = 999999 10^-3 mole 3600*second^-1; ub_EX_triodthysuf_e = 999999 10^-3 mole 3600*second^-1; ub_EX_trp__L_e = 999999 10^-3 mole 3600*second^-1; ub_EX_tststeroneglc_e = 999999 10^-3 mole 3600*second^-1; ub_EX_tststerones_e = 999999 10^-3 mole 3600*second^-1; ub_EX_tsul_e = 999999 10^-3 mole 3600*second^-1; ub_EX_ttdca_e = 999999 10^-3 mole 3600*second^-1; ub_EX_txa2_e = 999999 10^-3 mole 3600*second^-1; ub_EX_tymsf_e = 999999 10^-3 mole 3600*second^-1; ub_EX_tyr__L_e = 999999 10^-3 mole 3600*second^-1; ub_EX_udp_e = 999999 10^-3 mole 3600*second^-1; ub_EX_ump_e = 999999 10^-3 mole 3600*second^-1
ub_EX_ura_e = 999999 10^-3 mole 3600*second^-1; ub_EX_urate_e = 999999 10^-3 mole 3600*second^-1; ub_EX_urea_e = 999999 10^-3 mole 3600*second^-1; ub_EX_uri_e = 999999 10^-3 mole 3600*second^-1; ub_EX_utp_e = 999999 10^-3 mole 3600*second^-1; ub_EX_vacc_e = 999999 10^-3 mole 3600*second^-1; ub_EX_val__L_e = 999999 10^-3 mole 3600*second^-1; ub_EX_vitd2_e = 999999 10^-3 mole 3600*second^-1; ub_EX_vitd3_e = 999999 10^-3 mole 3600*second^-1; ub_EX_whddca_e = 999999 10^-3 mole 3600*second^-1; ub_EX_whhdca_e = 999999 10^-3 mole 3600*second^-1; ub_EX_whtststerone_e = 999999 10^-3 mole 3600*second^-1